RHEA:15413: L(+)-tartrate dehydratase

Enzyme classification: EC 4.2.1.32, L(+)-tartrate dehydratase
Equation: (2R,3R)-tartrate = oxaloacetate + H2O
Left side:
- (2R,3R)-tartrate [L-tartrate(2−)]: CHEBI:30924; formula C4H4O6, charge -2; SMILES O=C([O-])[C@H](O)[C@@H](O)C(=O)[O-]
Right side:
- oxaloacetate [oxaloacetate(2−)]: CHEBI:16452; formula C4H2O5, charge -2; SMILES O=C([O-])CC(=O)C(=O)[O-]
- H2O [water]: CHEBI:15377; formula H2O, charge 0; SMILES O
Reaction SMILES (left to right): O=C([O-])[C@H](O)[C@@H](O)C(=O)[O-]>>O=C([O-])CC(=O)C(=O)[O-].[H]O[H]
Status: approved, chemically balanced.
Gene Ontology function: GO:0008730 L(+)-tartrate dehydratase activity
Cross-references: EcoCyc LTARTDEHYDRA-RXN; MetaCyc LTARTDEHYDRA-RXN; KEGG R00339

Enzymes curated in Swiss-Prot (18 proteins, 9 organisms):
- Escherichia coli (strain K12): ttdA, L(+)-tartrate dehydratase subunit alpha (P05847; experimental; PMID:8371115); ttdB, L(+)-tartrate dehydratase subunit beta (P0AC35; experimental; PMID:8371115)
- Escherichia coli (strain UTI89 / UPEC): ttdB, L(+)-tartrate dehydratase subunit beta (Q1R6R9); ttdA, L(+)-tartrate dehydratase subunit alpha (Q1R6S0)
- Escherichia coli O157:H7: ttdB, L(+)-tartrate dehydratase subunit beta (Q8XBK5); ttdA, L(+)-tartrate dehydratase subunit alpha (Q8XBK7)
- Escherichia coli O6:H1 (strain CFT073 / ATCC 700928 / UPEC): ttdB, L(+)-tartrate dehydratase subunit beta (P0AC36); ttdA, L(+)-tartrate dehydratase subunit alpha (Q8FDG8)
- Escherichia coli O6:K15:H31 (strain 536 / UPEC): ttdB, L(+)-tartrate dehydratase subunit beta (Q0TD44); ttdA, L(+)-tartrate dehydratase subunit alpha (Q0TD45)
- Methanocaldococcus jannaschii (strain ATCC 43067 / DSM 2661 / JAL-1 / JCM 10045 / NBRC 100440) (Methanococcus jannaschii): MJ0617, Putative L(+)-tartrate dehydratase subunit beta (Q58034; by similarity); MJ1294, Putative L(+)-tartrate dehydratase subunit alpha (Q58690; by similarity)
- Shigella boydii serotype 4 (strain Sb227): ttdB, L(+)-tartrate dehydratase subunit beta (Q31WX2); ttdA, L(+)-tartrate dehydratase subunit alpha (Q31WX3)
- Shigella flexneri: ttdB, L(+)-tartrate dehydratase subunit beta (P0AC37); ttdA, L(+)-tartrate dehydratase subunit alpha (Q83Q43)
- Shigella sonnei (strain Ss046): ttdB, L(+)-tartrate dehydratase subunit beta (Q3YXI1); ttdA, L(+)-tartrate dehydratase subunit alpha (Q3YXI2)

Literature: PMID:8371115, PMID:14342293
